MNXR130822: beta-glucosidase

Reaction: 2 beta-D-glucose (MNXM1364060) = beta-D-glucosyl-(1->3)-D-glucose (MNXM732730) + H2O (WATER)
Mass and charge balanced.
EC numbers: 3.2.1.21 (beta-glucosidase); 3.2.1.25 (beta-mannosidase); 3.2.1.58 (glucan 1,3-beta-glucosidase); 3.2.1.74 (glucan 1,4-beta-glucosidase)

The same reaction in each source database:
- SABIO-RK 11821: H2O + Laminaribiose = 2 beta-D-Glucose
